Relations of Homo sapiens DLC1 in PhosphoSitePlus, through Pathway Commons

DLC1 has its phosphorylation controlled by AKT1 [PMID 27251275, 29114068]; CDK5 [PMID 24782546, 25452387, 27251275]; PRKD1 [PMID 21087603].